Reaction: diphosphate + 4-hydroxybenzoyl-5'-AMP = 4-hydroxybenzoate + H(+) + ATP
Mass and charge balanced.

The same reaction in each source database:
- KEGG: ATP + 4-Hydroxybenzoate <=> Diphosphate + 4-Hydroxybenzoyl-adenylate
- MetaCyc: 4-hydroxybenzoate + ATP + H+ => 4-hydroxybenzoyl-adenylate + diphosphate
- Rhea: 4-hydroxybenzoate + ATP + H(+) = 4-hydroxybenzoyl-5'-AMP + diphosphate
- ModelSEED: ATP + 4-Hydroxybenzoate = PPi + 4-hydroxybenzoyl-adenylate

Names: 4-hydroxybenzoate adenylyltransferase FadD22
EC numbers: 6.2.1.50 (4-hydroxybenzoate adenylyltransferase FadD22)
Source identifiers: KEGG R11608, MetaCyc RXN-17209, Rhea 46692, ModelSEED rxn44073
MetaNetX MNXR120749
